Organism: Homo sapiens
Source: UbiBrowser, known E3 ligase substrates

Substrates (1):
- VAMP3 (vesicle associated membrane protein 3): PMID 23353890

E3 family: RING
E3 ubiquitin ligase: RNF130 (ring finger protein 130)
